Curated chemical-gene interactions, Comparative Toxicogenomics Database
Organism: Homo sapiens

The compound results in increased activity of protein:
- CAT, SOD1 (PMID 9142553)
- PARP1 (PMID 2120135)

The compound results in increased expression of mRNA:
- CXCL8 (PMID 21920952)
- IL1A (PMID 11522381)

The compound affects the expression of:
- FOS, JUN (PMID 9142553)

The compound results in increased expression of protein:
- IL6 (PMID 11403239)

Interactions in context:
- [the compound co-treated with Erythromycin] results in decreased activity of CAT protein (PMID 11809596)
- CAT protein inhibits the reaction [the compound results in increased activity of PARP1 protein] (PMID 2126186)
- 3-aminobenzamide inhibits the reaction [the compound results in increased activity of PARP1 protein] (PMID 2120135, 2126186)
- Butylated Hydroxytoluene inhibits the reaction [the compound results in increased activity of PARP1 protein] (PMID 2126186)
- [4,4'-isopropylidenediphenol dimethacrylate co-treated with triethylene glycol dimethacrylate co-treated with Bisphenol A-Glycidyl Methacrylate co-treated with the compound] results in increased expression of PTGS2 mRNA (PMID 15264312)
- [4,4'-isopropylidenediphenol dimethacrylate co-treated with triethylene glycol dimethacrylate co-treated with Bisphenol A-Glycidyl Methacrylate co-treated with the compound] results in increased expression of PTGS2 protein (PMID 15264312)

Compound: Benzoyl Peroxide (MeSH D001585)
